# WRKY25 regulon

Organism: Arabidopsis thaliana
Source: ATRM (Arabidopsis Transcriptional Regulatory Map)

Activated targets (4):
- HSP101 (AT1G74310), heat shock protein 101: PMID 19125253
- HSFA2 (AT2G26150), heat shock transcription factor A2: PMID 19125253
- HSF4 (AT4G36990), heat shock factor 4: PMID 19125253
- HSFB2A (AT5G62020), heat shock transcription factor B2A: PMID 19125253

Repressed targets (1):
- PR1 (AT2G14610), pathogenesis-related protein 1: PMID 17214894, 18776063, 18316638

Regulator gene: AT2G30250, WRKY DNA-binding protein 25
